prkci (ZFIN:ZDB-GENE-011105-1)
GO-CAM causal activity model. Organism: Danio rerio.

Annotated activities:
- prkci acts causally upstream of or within digestive tract morphogenesis [mutant phenotype: PMID 11591316]
- prkci acts causally upstream of or within adherens junction maintenance [mutant phenotype: PMID 11591316]
- prkci acts causally upstream of or within generation of neurons [genetic interaction, mutant phenotype: PMID 17881520]
- prkci acts causally upstream of or within retina development in camera-type eye [mutant phenotype: PMID 11591316, PMID 15716491]
- prkci acts causally upstream of or within pronephric nephron tubule epithelial cell differentiation [genetic interaction: PMID 25446529]
- prkci acts causally upstream of or within establishment of mitotic spindle orientation [mutant phenotype: PMID 11591316]
- prkci acts causally upstream of or within morphogenesis of a polarized epithelium [mutant phenotype: PMID 11591316]
- prkci acts causally upstream of or within adherens junction organization [mutant phenotype: PMID 11591316]
- prkci acts causally upstream of or within neuroblast proliferation [mutant phenotype: PMID 20453852]
- prkci acts causally upstream of or within brain development [mutant phenotype: PMID 19051268]
- prkci acts causally upstream of or within digestive tract mesoderm development [mutant phenotype: PMID 14576439]
- prkci acts causally upstream of or within heart development [mutant phenotype: PMID 19652097]
- prkci acts causally upstream of or within mesodermal cell migration [mutant phenotype: PMID 14576439]
- prkci acts causally upstream of or within maintenance of epithelial cell apical/basal polarity [mutant phenotype: PMID 21262462]
- prkci acts causally upstream of or within ventricular system development [mutant phenotype: PMID 9007238]
- prkci acts causally upstream of or within embryonic heart tube development [mutant phenotype: PMID 10491254, PMID 16319113]
- prkci acts causally upstream of or within photoreceptor cell outer segment organization [genetic interaction, mutant phenotype: PMID 25144710]
- prkci acts causally upstream of or within cell-cell junction maintenance [mutant phenotype: PMID 21262462]
- prkci acts causally upstream of or within dorsal motor nucleus of vagus nerve development [mutant phenotype: PMID 21262462]
- prkci acts causally upstream of or within neural tube formation [genetic interaction: PMID 18817769]
- prkci acts causally upstream of or within odontogenesis [mutant phenotype: PMID 22253766]
- prkci acts causally upstream of or within plasma membrane bounded cell projection assembly [genetic interaction, mutant phenotype: PMID 27249668]
- prkci acts causally upstream of or within retina morphogenesis in camera-type eye [genetic interaction, mutant phenotype: PMID 17223574]
- prkci acts causally upstream of or within nuclear migration [genetic interaction, mutant phenotype: PMID 17881520]
- prkci acts causally upstream of or within establishment or maintenance of polarity of embryonic epithelium [mutant phenotype: PMID 16319113]
Other statements:
- prkci (located in plasma membrane) [direct assay: PMID 18058913]
- prkci (located in zonula adherens) [direct assay: PMID 11591316]